MNXR186538: 10-deoxymethynolide syntase

Reaction: malonyl-CoA (MNXM1106093) + 5 NADPH (MNXM738702) = 10-deoxymethynolide (MNXM1363837) + 6 CO2 (MNXM13) + 5 NADP(+) (MNXM5) + 6 CoA (MNXM727276) + 2 H2O (WATER)
Not balanced or not checked.
Compounds:
- malonyl-CoA (MNXM1106093; chebi:57384), C24H33N7O19P3S, charge -5, SMILES CC(C)(COP(=O)([O-])OP(=O)([O-])OC[C@H]1O[C@@H](N2C=NC3=C2N=CN=C3N)[C@H](O)[C@@H]1OP(=O)([O-])[O-])[C@@H](O)C(=O)NCCC(=O)NCCSC(=O)CC(=O)[O-]
- NADPH (MNXM738702; chebi:57783), C21H26N7O17P3, charge -4, SMILES NC(=O)C1=CN([C@@H]2O[C@H](COP(=O)([O-])OP(=O)([O-])OC[C@H]3O[C@@H](N4C=NC5=C4N=CN=C5N)[C@H](OP(=O)([O-])[O-])[C@@H]3O)[C@@H](O)[C@H]2O)C=CC1
- 10-deoxymethynolide (MNXM1363837; chebi:29461), C17H28O4, charge 0, SMILES CC[C@H]1OC(=O)[C@H](C)[C@@H](O)[C@@H](C)C[C@@H](C)C(=O)/C=C/[C@H]1C
- CO2 (MNXM13; chebi:16526), CO2, charge 0, SMILES O=C=O
- NADP(+) (MNXM5; chebi:58349), C21H25N7O17P3, charge -3, SMILES NC(=O)C1=CC=C[N+]([C@@H]2O[C@H](COP(=O)([O-])OP(=O)([O-])OC[C@H]3O[C@@H](N4C=NC5=C4N=CN=C5N)[C@H](OP(=O)([O-])[O-])[C@@H]3O)[C@@H](O)[C@H]2O)=C1
- CoA (MNXM727276; chebi:57287), C21H32N7O16P3S, charge -4, SMILES CC(C)(COP(=O)([O-])OP(=O)([O-])OC[C@H]1O[C@@H](N2C=NC3=C2N=CN=C3N)[C@H](O)[C@@H]1OP(=O)([O-])[O-])[C@@H](O)C(=O)NCCC(=O)NCCS
- H2O (WATER; mnx:WATER), H2O, charge 0, SMILES [H]O[H]
EC numbers: 2.3.1.239 (10-deoxymethynolide syntase)

The same reaction in each source database:
- ModelSEED rxn45845: 5 NADPH + 11 H+ + Malonyl-CoA = 2 H2O + 5 NADP + 6 CoA + 6 CO2 + 10-Deoxymethynolide
